# C1y-C1y:O1a+*-*+O2x:C1y+O2x-C1y+O2x; O1a-O2x:*-C1y:C1b-C1x
KEGG reaction class RC03146 (atom-type changes at the reaction centre, the different atoms and the matched atoms)

[Substrate-product pairs]
Versiconal / Versicolorin B

[Reactions]
Versiconal <=> Versicolorin B + H2O (R10402)

[Pathways]
Aflatoxin biosynthesis (rn00254)
Metabolic pathways (rn01100)
Biosynthesis of secondary metabolites (rn01110)

[Orthologs]
5'-oxoaverantin cyclase / versicolorin B synthase [EC:4.2.1.142 4.2.1.143] (K17646)
